# 6-Oxo-2-hydroxy-7-(4'-chlorophenyl)-3,8,8-trichloroocta-2E,4E,7E-trienoate
KEGG compound C06645

Properties
* Formula: C14H8Cl4O4
* Exact mass: 379.9177
* Mol weight: 382.02

Reactions
* 1,1-Dichloro-2-(dihydroxy-4'-chlorophenyl)-2-(4'-chlorophenyl)ethylene + Oxygen <=> 6-Oxo-2-hydroxy-7-(4'-chlorophenyl)-3,8,8-trichloroocta-2E,4E,7E-trienoate (R05256, EC 1.13.11.-)
* 6-Oxo-2-hydroxy-7-(4'-chlorophenyl)-3,8,8-trichloroocta-2E,4E,7E-trienoate + H2O <=> 2-(4'-Chlorophenyl)-3,3-dichloropropenoate + 2-Hydroxy-3-chloropenta-2,4-dienoate (R05363, EC 3.7.1.-)

Pathways
* Dioxin degradation (map00621)
* Microbial metabolism in diverse environments (map01120)
* Degradation of aromatic compounds (map01220)

Cross-references
* PubChem: 8871
* ChEBI: 2226 86006
* NIKKAJI: J2.762.572J
